MNXR183055: reaction in the MetaNetX namespace

Reaction: UDP + para-isopropylaniline = UDP-alpha-D-galactose + (Gal)3 (Glc)1 (GlcNAc)3 (Cer)1
Not balanced or not checked.
Compounds:
- UDP (MNXM1102128; chebi:58223), C9H11N2O12P2, charge -3, SMILES O=C1C=CN([C@@H]2O[C@H](COP(=O)([O-])OP(=O)([O-])[O-])[C@@H](O)[C@H]2O)C(=O)N1
- para-isopropylaniline (MNXM159203; chebi:43405), C9H13N, charge 0, SMILES CC(C)C1=CC=C(N)C=C1
- UDP-alpha-D-galactose (MNXM1104754; chebi:66914), C15H22N2O17P2, charge -2, SMILES O=C1C=CN([C@@H]2O[C@H](COP(=O)([O-])OP(=O)([O-])O[C@H]3O[C@H](CO)[C@H](O)[C@H](O)[C@H]3O)[C@@H](O)[C@H]2O)C(=O)N1
- (Gal)3 (Glc)1 (GlcNAc)3 (Cer)1 (MNXM163980; biggM:acglcgalacglcgal14acglcgalgluside_cho)

The same reaction in each source database:
- ModelSEED rxn39588: UDP-galactose + (Gal)3(Glc)1(GlcNAc)3(Cer)1 = UDP + iso-nLc8Cer
